EIF1 (Homo sapiens): relations recorded in Comparative Toxicogenomics Database
Gene-to-gene relations here were derived automatically, often by joining two papers through a shared chemical. They need not mean that one gene acts on the other.

EIF1 has its expression controlled by ESR1 [PMID 19059307]; NOG [PMID 27188386]; TP53 [PMID 19946333].
EIF1 has its state changed by AQP7 [PMID 11972053, 32406909]; AQP9 [PMID 11972053, 19341753, 32406909]; AS3MT [PMID 28537708, 32406909]; CTSL [PMID 23968587, 32406909]; GSTO1 [PMID 16930657, 32406909]; PNP [PMID 12928150, 19248796, 32406909]; SLCO1B1 [PMID 16479312, 32406909].
EIF1 is affected by (-)-demecolcine [PMID 23649840]; 1-fluoro-2,4-dinitrobenzene [PMID 23999411]; 2,3,7,8-tetrachlorodibenzodioxine [PMID 22574217]; 2-methylcholine [PMID 21179406]; Copper [PMID 20971185]; Delta(9)-tetrahydrocannabinol [PMID 32103029]; N(alpha)-methyl-L-tryptophan [PMID 31054353]; S-(1,2-dichlorovinyl)-L-cysteine [PMID 33725128]; Vincristine [PMID 23649840]; Zinc deficiency [PMID 18593933]; acrolein [PMID 32699268]; acrylamide [PMID 32763439]; alpha-pinene [PMID 32699268]; arsenite(3-) [PMID 32406909]; benzo[a]pyrene [PMID 27901495]; benzo[a]pyrene diol epoxide I [PMID 19150397]; bexarotene [PMID 17178900]; bisphenol A [PMID 30903817, 32981897, 37567409]; bortezomib [PMID 20977926]; butan-1-ol [PMID 29432896]; caffeine [PMID 11793227, 35688186]; cannabidiol [PMID 27918106]; carbamazepine [PMID 24752500]; chloroacetaldehyde [PMID 25596134]; chloropicrin [PMID 26352163].
EIF1 is affected by cisplatin [PMID 21603599, 25596134, 27392435]; clodronic acid [PMID 25596134]; curcumin [PMID 17999991]; cyclosporin A [PMID 20106945, 21632981, 25562108, 25596134]; deguelin [PMID 33512557]; diclofenac [PMID 24752500]; diuron [PMID 21551480, 35967413]; dorsomorphin [PMID 27188386]; doxorubicin [PMID 29803840]; ethanol [PMID 29432896]; fenofibrate [PMID 25596134]; formaldehyde [PMID 20655997, 23649840]; ifosfamide [PMID 25596134]; ivermectin [PMID 32959892]; methylmercury chloride [PMID 28001369]; naphthoquinone [PMID 23811387]; ochratoxin A [PMID 30559759]; ozone [PMID 32699268, 35430440]; paracetamol [PMID 11793227, 21420995, 29067470, 33387578]; phenobarbital [PMID 19159669]; phenylmercury acetate [PMID 27188386]; picoxystrobin [PMID 33512557]; progesterone [PMID 21795739]; quercetin [PMID 21632981]; raloxifene hydrochloride [PMID 19059307].
EIF1 is affected by ribonucleotide; rotenone [PMID 33512557]; sodium arsenite [PMID 30528433, 34032870]; sunitinib [PMID 31533062]; tamoxifen [PMID 19059307]; tetrahydropalmatine [PMID 20109541]; thapsigargin [PMID 22378314]; thifluzamide [PMID 33512557]; thioacetamide [PMID 11793227, 34492290]; tunicamycin [PMID 22378314]; urethane [PMID 28818685]; ursodeoxycholic acid [PMID 18422935]; valproic acid [PMID 23179753, 25979313]; volatile organic compound [PMID 32699268]; vorinostat [PMID 27188386].
EIF1 is in a complex with G3BP1.